Type: phenotype
Organism: Homo sapiens

Curated causal relations that act on it:
BMP7 (Bone morphogenetic protein 7) up-regulates [this phenotype] (indirect).
  Evidence (PMID 18719589; Homo sapiens): Here we demonstrate that whereas some members of the family of bone morphogenetic proteins (bmps) support white adipocyte differentiation, bmp7 singularly promotes differentiation of brown preadipocytes even in the absence of the normally required hormonal induction cocktail.

JUN (Transcription factor Jun) up-regulates [this phenotype] (indirect).
  Evidence (PMID 22944199; Homo sapiens, muscle, skeletal muscle): Other g protein-mediated pathways are the planar cell polarity (pcp) pathway (shown in blue) leading to the activation of rac/rho, c-jun n-terminal kinase (jnk), and/or rho-associated kinase (rock). Jnk can induce jun, which, together with fos, forms the ap-1 early response transcription factor. Both pcp pathways have been implicated in cytoskeletal rearrangements

PRDM16 (Histone-lysine N-methyltransferase PRDM16) up-regulates [this phenotype] (indirect).
  Evidence (PMID 18719582; Homo sapiens, myoblast, muscle, skeletal muscle): Loss of prdm16 from brown fat precursors causes a loss of brown fat characteristics and promotes muscle differentiation. Conversely, ectopic expression of prdm16 in myoblasts induces their differentiation into brown fat cells.

ROCK1 (Rho-associated protein kinase 1) up-regulates [this phenotype] (indirect).
  Evidence (PMID 22944199; Homo sapiens, muscle, skeletal muscle): Other g protein-mediated pathways are the planar cell polarity (pcp) pathway (shown in blue) leading to the activation of rac/rho, c-jun n-terminal kinase (jnk), and/or rho-associated kinase (rock). Jnk can induce jun, which, together with fos, forms the ap-1 early response transcription factor. Both pcp pathways have been implicated in cytoskeletal rearrangements

Regulated entity: Brown_adipogenesis
Identifier: SIGNOR-PH27